Organism: Homo sapiens
Modification: phosphorylation

Substrates and sites (the sources may list a subunit or partner of the modifying enzyme):
- ADRB2: Tyr132 [HPRD, KEA, PhosphoNetworks, PhosphoSite, phosphoELM; PMID 17570479, 8557631, 8910597]; Tyr141 [HPRD, KEA, PhosphoNetworks, PhosphoSite, phosphoELM; PMID 8521811, 8557631, 8910597]; Tyr350 [KEA; PMID 17570479, 8521811, 8557631]; Tyr354 [KEA; PMID 8521811, 8557631]
- ANXA2: Tyr24 [PhosphoSite, Sparser; PMID 27821486]
- CRK: Tyr221 [HPRD, KEA, PhosphoSite, SIGNOR, Sparser, phosphoELM; PMID 11956190, 12198159, 17016520, 20068231, 8875975, 9480911, 9642287, 8194526, 9480991]
- ESR1: Tyr219 [PhosphoSite]
- H3C3: Tyr42 [PhosphoSite]
- [this protein]: Tyr973 [BEL-Large-Corpus, HPRD, KEA, PhosphoSite, SIGNOR, phosphoELM; PMID 8550552, 8940173, 15212693, 7493944]; Tyr980 [BEL-Large-Corpus, HPRD, KEA, PhosphoSite, SIGNOR, phosphoELM; PMID 7537849, 7559478, 8550552, 8940173, 15212693, 7493944]; Ser982 [PhosphoSite]; Tyr1161 [BEL-Large-Corpus, HPRD, KEA, PhosphoSite, RLIMS-P, SIGNOR, phosphoELM; PMID 16793764, 8550552, 8940173, 15212693, 20668531, 24039934, 26191041, 7493944]; Tyr1165 [BEL-Large-Corpus, HPRD, KEA, PhosphoSite, RLIMS-P, SIGNOR, phosphoELM; PMID 16793764, 8550552, 8940173, 15212693, 23472139, 25474488, 26041671, 7493944]; Tyr1166 [BEL-Large-Corpus, HPRD, KEA, PhosphoSite, RLIMS-P, SIGNOR, phosphoELM; PMID 16793764, 8550552, 8940173, 15212693, 24039934, 26170015, 26515601, 7493944]; Tyr1280 [BEL-Large-Corpus, HPRD, KEA, PhosphoSite, phosphoELM; PMID 8940173, 8972223, 15212693]; Tyr1281 [BEL-Large-Corpus, HPRD, KEA, PhosphoSite, phosphoELM; PMID 8550552, 8972223, 15212693]; Tyr1346 [BEL-Large-Corpus, HPRD, KEA, PhosphoSite, SIGNOR, phosphoELM; PMID 16037379, 8550552, 8940173]
- IRS1: Tyr465 [SIGNOR; PMID 17827393]; Tyr612 [REACH, RLIMS-P, SIGNOR, Sparser; PMID 17827393, 20670944, 25886138]; Tyr632 [PhosphoSite, SIGNOR; PMID 17827393]; Tyr662 [KEA, PhosphoSite; PMID 17570479]; Tyr732 [PhosphoSite]; Tyr896 [HPRD, KEA, PhosphoSite, RLIMS-P, SIGNOR, phosphoELM; PMID 8530377, 11259577, 12220227, 17827393, 25886138]; Tyr941 [PhosphoSite, SIGNOR; PMID 17827393]; Tyr989 [PhosphoSite, SIGNOR; PMID 17827393]; Tyr1179 [PhosphoSite, SIGNOR; PMID 17827393]; Tyr1229 [SIGNOR; PMID 17827393]
- PCNA: Tyr60 [PhosphoSite, REACH, SIGNOR; PMID 32701997, 28924044]; Tyr133 [PhosphoSite, SIGNOR; PMID 28924044]; Tyr250 [PhosphoSite, SIGNOR; PMID 28924044]
- PDPK1: Tyr373 [HPRD, KEA, PhosphoSite, SIGNOR, phosphoELM; PMID 17570479, 20044479, 20643654]; Tyr376 [PhosphoSite, SIGNOR, phosphoELM; PMID 20044479, 20643654]
- PTH1R: Tyr494 [PhosphoSite, REACH, RLIMS-P, Sparser; PMID 29507819]
- SIRPA: Tyr470 [PhosphoSite]; Tyr496 [PhosphoSite]

Enzyme: IGF1R
Protein name: Insulin-like growth factor 1 receptor